MNXR137614: acyl-[acyl-carrier-protein] synthetase (n-C17:0)

Reaction: diphosphate (MNXM11) + AMP (MNXM728294) + heptadecanoyl-ACP (n-C17:0ACP) (MNXM8708) = ATP (MNXM3) + ACP (MNXM740696) + heptadecanoate (n-C17:0) (MNXM8706)
Not balanced or not checked.
Compounds:
- diphosphate (MNXM11; chebi:33019), HO7P2, charge -3, SMILES [H]OP(=O)([O-])OP(=O)([O-])[O-]
- AMP (MNXM728294; chebi:456215), C10H12N5O7P, charge -2, SMILES NC1=NC=NC2=C1N=CN2[C@@H]1O[C@H](COP(=O)([O-])[O-])[C@@H](O)[C@H]1O
- heptadecanoyl-ACP (n-C17:0ACP) (MNXM8708; seedM:cpd17018)
- ATP (MNXM3; chebi:30616), C10H12N5O13P3, charge -4, SMILES NC1=NC=NC2=C1N=CN2[C@@H]1O[C@H](COP(=O)([O-])OP(=O)([O-])OP(=O)([O-])[O-])[C@@H](O)[C@H]1O
- ACP (MNXM740696; seedM:cpd11493)
- heptadecanoate (n-C17:0) (MNXM8706; seedM:cpd17019)
EC numbers: 6.2.1.20 (long-chain-fatty-acid--[acyl-carrier-protein] ligase)

The same reaction in each source database:
- ModelSEED rxn13657 (acyl-[acyl-carrier-protein] synthetase (n-C17:0); AACPS7): ATP + ACP + heptadecanoate (n-C17:0) = PPi + AMP + heptadecanoyl-ACP (n-C17:0ACP)
